MNXR122118: reaction in the MetaNetX namespace

Reaction: (11R)-dihydroartemisinate (MNXM11368) + an oxidized flavin (MNXM729100) + H2O (WATER) = a reduced flavin (MNXM728238) + O2 (MNXM735438) + (11R)-dihydroartemisinic aldehyde (MNXM9378)
Not balanced or not checked.
Compounds:
- (11R)-dihydroartemisinate (MNXM11368; chebi:143905), C15H23O2, charge -1, SMILES CC1=C[C@H]2[C@@H](CC1)[C@H](C)CC[C@H]2[C@@H](C)C(=O)[O-]
- an oxidized flavin (MNXM729100; chebi:60531), C12H8N4O2*, charge -1, SMILES [*]N1C2=CC(C)=C(C)C=C2N=C2C(=O)[N-]C(=O)N=C21
- H2O (WATER; mnx:WATER), H2O, charge 0, SMILES [H]O[H]
- a reduced flavin (MNXM728238; chebi:62787), C12H11N4O2*, charge 0, SMILES [*]N1C2=CC(C)=C(C)C=C2NC2=C1NC(=O)NC2=O
- O2 (MNXM735438; chebi:15379), O2, charge 0, SMILES O=O
- (11R)-dihydroartemisinic aldehyde (MNXM9378; chebi:64691), C15H24O, charge 0, SMILES CC1=C[C@H]2[C@@H](CC1)[C@H](C)CC[C@H]2[C@@H](C)C=O

The same reaction in each source database:
- MetaCyc RXN-8055: (11R)-dihydroartemisinic aldehyde + a reduced [NADPH-hemoprotein reductase] + dioxygen => dihydroartemisinate + an oxidized [NADPH-hemoprotein reductase] + H2O + H+
